# TRIM59 (tripartite motif containing 59)

Organism: Homo sapiens
Source: UbiBrowser, known E3 ligase substrates

E3 family: RING

Substrates (6):
- TP53 (tumor protein p53): At the molecular level, TRIM59 was indicated to be an E3 putative ubiquitin ligase that targeted the p53 protein, leading to increased degradation of p53, which resulted in decreased chemosensitivity to cisplatin; PMID 33240412
- PTEN (phosphatase and tensin homolog): Immunoprecipiation experiments showed the interaction between TRIM59 and PTEN in A549/DDP cells, and that TRIM59 knockdown suppressed the ubiquitination of PTEN; PMID 32165307
- MACROH2A1 (macroH2A.1 histone): PMID 31488827
- PPM1A (protein phosphatase, Mg2+/Mn2+ dependent 1A): Overexpression of TRIM59 significantly promoted the ubiquitination of PPM1A; PMID 32348176
- TRAF6 (TNF receptor associated factor 6): We further demonstrate that TRIM59 can mediate K48-linked ubiquitination of TRAF6 and promote the proteasomal degradation of TRAF6.; PMID 30231667
- ANXA2 (annexin A2): TRIM59 functions as an endogenous suppressor of ferroptosis by targeting ANXA2 for K48-linked ubiquitin-proteasome-mediated degradation.; PMID 41971643
